MLYCD (Homo sapiens): relations recorded in Comparative Toxicogenomics Database

MLYCD is affected by Lactic Acid [PMID 30851411]; acrylamide [PMID 32763439]; benzo[a]pyrene [PMID 32234424]; bisphenol A [PMID 31601247, 33376534]; bisphenol F [PMID 34186270]; copper(II) sulfate [PMID 19549813]; cyclosporin A [PMID 20106945, 25562108]; leflunomide [PMID 28988120, 29427785]; methylmercury chloride [PMID 28001369]; phenobarbital [PMID 19159669]; urethane [PMID 28818685]; valproic acid [PMID 21427059, 29154799].